Causal activity model. Organism: Homo sapiens.

1. ubiquitin-like ligase-substrate adaptor activity, enabled by FBXO24 [direct assay: PMID 25582197]
   input: PRMT6 [PMID 32828318]
   occurs in: nucleus [PMID 38735474]
   part of: SCF-dependent proteasomal ubiquitin-dependent protein catabolic process [PMID 25582197]
   provides input for step 2 (RBX1 ubiquitin protein ligase activity) [direct assay: PMID 25582197]
2. ubiquitin protein ligase activity, enabled by RBX1 [direct assay: PMID 11027288]
   input: PRMT6 [PMID 32828318]
   occurs in: nucleus [PMID 11027288]
   part of: SCF-dependent proteasomal ubiquitin-dependent protein catabolic process [PMID 22017875]
   directly negatively regulates (-) step 3 (PRMT6 protein-arginine N-methyltransferase activity) [direct assay: PMID 11027288]
3. protein-arginine N-methyltransferase activity, enabled by PRMT6 [direct assay: PMID 30420520]
   input: RCC1 [PMID 33539787]
   occurs in: nucleus [PMID 11724789]
   part of: positive regulation of cell cycle process [PMID 32828318]
   directly positively regulates (+) step 4 (RCC1 guanyl-nucleotide exchange factor activity) [direct assay: PMID 30420520]
4. guanyl-nucleotide exchange factor activity, enabled by RCC1 [direct assay: PMID 1944575]
   occurs in: nucleus [PMID 17435751]
   part of: positive regulation of cell cycle process [PMID 26864624]

Gene products: FBXO24, PRMT6, RBX1, RCC1

Model: FBXO24-mediated degradation of PRMT6 (Human)